A KEGG ortholog group

[Reactions catalysed]
  Acyl-CoA + Sphingosine <=> CoA + N-Acylsphingosine (R01496)
  Acyl-CoA + Sphinganine <=> CoA + Dihydroceramide (R06517)

[Pathways]
  Sphingolipid metabolism (map00600)
  Metabolic pathways (map01100)
  Sphingolipid signaling pathway (map04071)

[Modules]
  Ceramide biosynthesis (M00094)
  Sphingosine biosynthesis (M00099)

[Diseases]
  Progressive myoclonic epilepsy (H00810)

[Functional classification]
  Enzymes > 2. Transferases > 2.3  Acyltransferases > 2.3.1  Transferring groups other than aminoacyl groups > 2.3.1.299  this ortholog

This ortholog is sphingoid base N-stearoyltransferase.
KEGG ortholog K04710
Symbol: CERS1, LASS1
EC: 2.3.1.299

[Genes in model organisms]
  Homo sapiens (human): CERS1, CERS3, CERS6, CERS2, CERS4, CERS5
  Mus musculus (house mouse): Cers1
  Caenorhabditis elegans (nematode): lagr-1
  Rattus norvegicus (rat): Cers1
  Danio rerio (zebrafish): cers1

[Cross-references]
  GO: 0050291

[References]
  Venkataraman K et al. Upstream of growth and differentiation factor 1 (uog1), a mammalian homolog of the yeast longevity assurance gene 1 (LAG1), regulates N-stearoyl-sphinganine (C18-(dihydro)ceramide) synthesis in a fumonisin B1-independent manner in mammalian cells. J Biol Chem 277:35642-9 (2002) doi:10.1074/jbc.M205211200
